MNXR157468: Cytochrome b6/f complex

Reaction: Heme X located in the Cytochrome-b6/f complex, [side 1] + Plastoquinone [side 1] + a reduced ferredoxin [iron-sulfur] cluster [side 2] = Heme X located in the Cytochrome-b6/f complex, protonated [side 1] + Plastoquinol [side 1] + an oxidized ferredoxin [iron-sulfur] cluster [side 2]
Not balanced or not checked. Transport between compartments.
Compounds:
- Heme X located in the Cytochrome-b6/f complex, (MNXM1093147; biggM:hemeX)
- Plastoquinone (MNXM145596; biggM:pq)
- a reduced ferredoxin [iron-sulfur] cluster (MNXM169; metacycM:Reduced-ferredoxins), Fe2S2*8, charge 1, SMILES [*][*][Fe+2]1([*][*])[S-2][Fe+3]([*][*])([*][*])[S-2]1
- Heme X located in the Cytochrome-b6/f complex, protonated (MNXM1093148; biggM:hemeXp)
- Plastoquinol (MNXM145595; biggM:pqh2)
- an oxidized ferredoxin [iron-sulfur] cluster (MNXM178; metacycM:Oxidized-ferredoxins), Fe2S2*8, charge 2, SMILES [*][*][Fe+3]1([*][*])[S-2][Fe+3]([*][*])([*][*])[S-2]1

The same reaction in each source database:
- BiGG FQRb (Cytochrome b6/f complex): Plastoquinol [u] + Oxidized ferredoxin [cytosol] + Heme X located in the Cytochrome-b6/f complex, protonated [u] = 2 H+ [cytosol] + Reduced ferredoxin [cytosol] + Plastoquinone [u] + Heme X located in the Cytochrome-b6/f complex, [u]
